Decrease, Cell proliferation
Key event 1821, AOP-Wiki

Level of organisation: Cellular
Cell type: cell
Component: process cell proliferation (GO:0008283), object cell (GO:0005623), action decreased
Upstream events: Decrease, Adenosine triphosphate pool; Decrease, Glucose pool; Increase, Cell cycle disruption; Overexpression of rasl11b; Decrease, Sonic Hedgehog second messenger production
Downstream events: Decrease, Growth; Decreased, Eye size; Decrease, facial prominence outgrowth; Inhibition, Liver regeneration
Taxa (evidence): zebrafish (high), human (high), rat (high), mouse (high)
Life stages: Embryo (high), Juvenile (high)
Sex: Unspecific (high)

Part of:
- Uncoupling of oxidative phosphorylation leading to  growth inhibition via decreased cell proliferation (AOP 263, as key event)
- Uncoupling of oxidative phosphorylation leading to growth inhibition via glucose depletion (AOP 267, as key event)
- Mitochondrial complex III antagonism leading to growth inhibition (1) (AOP 286, as key event)
- Mitochondrial ATP synthase antagonism leading to growth inhibition (1) (AOP 290, as key event)
- Increase in reactive oxygen species leading to growth inhibition via oxidative DNA damage and cell cycle disruption (AOP 324, as key event)
- Increase in reactive oxygen species leading to growth inhibition via lipid peroxidation and decreased cell proliferation (AOP 326, as key event)
- Increase in reactive oxygen species leading to growth inhibition via protein oxidation and decreased cell proliferation (AOP 332, as key event)
- Inhibition of Fyna leading to increased mortality via decreased eye size (Microphthalmos) (AOP 399, as key event)
- Antagonism of Smoothened receptor leading to orofacial clefting (AOP 460, as key event)
- Decrease, GLI1/2 target gene expression leads to orofacial clefting (AOP 491, as key event)
- Decrease, cholesterol synthesis leads to orofacial clefting (AOP 502, as key event)
- DBDPE-induced DNA damage increase in liver leading to Non-alcoholic fatty liver disease via liver steatosis and inhibition of regeneration (AOP 591, as key event)
- Excessive reactive oxygen species leading to growth inhibition via protein oxidation and reduced cell proliferation (AOP 598, as key event)
- Excessive reactive oxygen species leading to growth inhibition via fatty acid oxidation and reduced cell proliferation (AOP 601, as key event)
- Excessive reactive oxygen species leading to growth inhibition via oxidative DNA damage (AOP 602, as key event)
- Excessive reactive oxygen species leading to growth inhibition via protein oxidation and cell cycle disruption (AOP 603, as key event)

How it works:
Decreased cell proliferation describes the outcome of reduced cell division and cell growth. Cell proliferation is considered the main mechanism of tissue and organismal growth (Conlon 1999). Decreased cell proliferation has been associated with abnormal growth-factor signaling and cellular energy depletion (DeBerardinis 2008).

How it is measured or detected:
Multiple types of in vitro bioassays can be used to measure this key event:
- ToxCast high-throughput screening bioassays such as “BSK_3C_Proliferation”, “BSK_CASM3C_Proliferation” and “BSK_SAg_Proliferation” can be used to measure cell proliferation status.
- Commercially available methods such as the well-established 5-bromo-2’-deoxyuridine (BrdU) (Raza 1985; Muir 1990) or 5-ethynyl-2’-deoxyuridine (EdU) assay. Both assays measure DNA synthesis in dividing cells to indicate proliferation status.
Update - non-endorsed (by You Song, 02/09/2026)
ToxCast/Tox21 assays (invitrodb v4.3): APR_HepG2_CellCycleArrest_*; APR_HepG2_CellLoss_*; IUF_NPC1b_proliferation_BrdU_*; BSK_3C_Proliferation

Taxonomic applicability:
Taxonomic applicability domain
This key event is in general applicable to all eukaryotes, as most organisms are known to use cell proliferation to achieve growth.
Life stage applicability domain
This key event is in general applicable to all life stages. As cell proliferation not only occurs in developing organisms, but also in adults.
Sex applicability domain
This key event is sex-unspecific, as both genders use the same cell proliferation mechanisms.

References:
Conlon I, Raff M. 1999. Size control in animal development. Cell 96:235-244. DOI: 10.1016/s0092-8674(00)80563-2.
DeBerardinis RJ, Lum JJ, Hatzivassiliou G, Thompson CB. 2008. The biology of cancer: metabolic reprogramming fuels cell growth and proliferation. Cell Metabolism 7:11-20. DOI: https://doi.org/10.1016/j.cmet.2007.10.002.
Muir D, Varon S, Manthorpe M. 1990. An enzyme-linked immunosorbent assay for bromodeoxyuridine incorporation using fixed microcultures. Analytical Biochemistry 185:377-382. DOI: https://doi.org/10.1016/0003-2697(90)90310-6.
Raza A, Spiridonidis C, Ucar K, Mayers G, Bankert R, Preisler HD. 1985. Double labeling of S-phase murine cells with bromodeoxyuridine and a second DNA-specific probe. Cancer Research 45:2283-2287.